hexaconazole
Homo sapiens, Comparative Toxicogenomics Database, MeSH C409722

Hexaconazole results in decreased activity of protein:
- CYP19A1 (PMID 12127262)
- CYP51A1 (PMID 16989930)

Hexaconazole results in decreased localization of protein:
- SOX17 (PMID 24154490)

Effects on cell and tissue processes:
- hexaconazole results in increased cellular response to DNA damage stimulus, in Spleen, Lymphocytes, Cell Line (PMID 19591892)
- hexaconazole results in decreased positive regulation of protein import into nucleus, in Pluripotent Stem Cells, Cells, Cultured (PMID 24154490)
